7-cyano-7-deazaguanine biosynthesis in Shewanella oneidensis (strain ATCC 700550 / JCM 31522 / CIP 106686 / LMG 19005 / NCIMB 14063 / MR-1)

Class: Purine metabolism

Member: 7-cyano-7-deazaguanine synthase, gene queC (SO_2503), UniProt Q8EE85, EC 6.3.4.20
  7-carboxy-7-carbaguanine + NH4(+) + 2 ATP => 7-cyano-7-carbaguanine + 2 AMP + 2 diphosphate + 2 H(+) [RHEA:27982]
  7-carboxy-7-carbaguanine + ATP + H(+) => 7-carboxyadenylyl-7-carbaguanine + diphosphate [RHEA:85175]
  7-carboxyadenylyl-7-carbaguanine + NH4(+) => 7-amido-7-carbaguanine + AMP + 2 H(+) [RHEA:85179]
  7-amido-7-carbaguanine + ATP => 7-iminomethyladenylyl-7-carbaguanine + diphosphate [RHEA:85183]
  7-iminomethyladenylyl-7-carbaguanine => 7-cyano-7-carbaguanine + AMP + H(+) [RHEA:85187]
  Cofactors: Zn(2+)
  Function: Catalyzes the ATP-dependent conversion of 7-carboxy-7-deazaguanine (CDG) to 7-cyano-7-deazaguanine (preQ(0)).
  Evidence for the pathway: by sequence model
